Regucalcin in proximal tubule epithelial kidney cells
Organism: Homo sapiens. WikiPathways WP4838.
Classified as: kidney failure; kidney disease; signaling pathway; regulatory pathway; kidney cell

This pathway includes the proximal tubule epithelial kidney cells (NRK52E cell) with a basolateral and apical side and other schematic illustrated organelles involved in the process of kidney function. The influence of regucalcin on the intra-and extracellular Ca²⁺ regulation is showed which are both involved in cell proliferation, ion transport and apoptosis and are important in normal kidney function. When the regulation of regucalcin and other factors are downregulated and suppressed, the kidney fails in functionality and so renal fibrosis will develop.  
First of all, TGF-B (TGFB1) and TNF-a (TNFA) do have an impact on the activity of SMAD2/4 which has an impact on the development of a-SMA (ACTA2) that induced renal fibrosis. NF-kB (TNFSF11), stimulated by TNF-a, activates the transcription factor p65 (RELA) that induced the IL-8 expression which is involved in inflammatory pathways. On the other hand, regucalcin inhibits the a-SMA which means that the formation of renal fibrosis is inhibited. Further, TGF-B stimulates the caspase 8 (CASP8) that activates the cytochrome C which activate the apoptosis pathway. Also, here regucalcin function as an inhibitor for APAF1 that results in an inhibition of the apoptosis pathway and activate the BCL-2 (suppressor of apoptotic cell death). 
Besides the TGF-B and TNF-a pathway, there is an RTK pathway illustrated which activates the PI3K (PI3K3CA) and RAS (G3BP1) pathway for stimulation of the renal homeostasis, autophagy, protein and cell proliferation. According to Yamaguchi M. (2015), regucalcin activates the AKT1 to induce the renal homeostasis, autophagy and protein proliferation even further when PI3K is inhibited. The RTK pathway shows interaction with the cAMP pathway that stimulate the protein kinase A (PRKACA) and the PIP2 pathway that stimulate the protein kinase C (PRKCQ) and IP3. These all will stimulate Ca²⁺ release from the endoplasmic reticulum (ER).  This Ca²⁺ can migrate and enters the mitochondria through the Ca²⁺ uniporter (MCU) which results in the activation of mitochondrial biological processes or release of different mitochondrial factors. Hence, calcium controls and modulate cell apoptosis and inflammation. MAP3K pathway might be involved in the stimulation of RAF1 to induce the cell proliferation and the increase in apoptosis by inhibition of BCL-2 through JNK (MAPK10) which is also activated by ROS. 

Ca²⁺ released by the ER can also bind to calmodulin to form the Ca²⁺/Calmodulin complex that stimulates IP3, JNK, NOS, RGPR—p117 (SEC16B) and NF1. The latter two proteins are involved in the enhancement of regucalcin gene expression. On the other hand, regucalcin can inhibit the activity of Ca²⁺/Calmodulin complex and the NOS. Normally, phosphodiesterase (PDE1B) binds cAMP that induced the degradation of cAMP which results in a decrease of protein kinase A that leads to a reduction of ER Ca²⁺ release. Regucalcin inhibits the phosphodiesterase in such a way that cAMP will not be degraded and the ER Ca²⁺ release can further occur. Remaining Ca²⁺ released from the ER can also transport to the microsomes, enters vis Ca²⁺ uniporter, to induce microsomal activities. This process of microsomal Ca²⁺ uptake can be diminished through the inhibition of IP3 kinase. 
Regucalcin is not only involved in the regulation of intracellular Ca²⁺ release or uptake, but also extracellular Ca²⁺ by stimulating the Ca²⁺/ATPase (ATP2B3) which leads to Ca²⁺ export. Besides that, the Na+/Ca²⁺ exchanger (SLC8A1) is important to be present on the basolateral membrane of the proximal tubule epithelial kidney cell to regulate the ion transport. On the apical membrane is the TRPV5 receptor present that regulate the import of Ca²⁺ from the lumen back into the kidney cell, but Ca²⁺ can also travel via paracellular transport. 
Further, in the nucleus the regucalcin has an influence on the inhibition of the serine/threonine phosphate (PSP), tyrosine phosphatase (PTP) and calcineurin (PPP3R1) gene expression. Normally, PSP stimulates the protein kinase A- and so the ER Ca²⁺ release-, PTP stimulates the cell growth and differentiation and calcineurin will migrate to the cytoplasm for binding to the Ca²⁺ and stimulates the formation of Ca²⁺/Calmodulin complex. 
In general, regucalcin regulates the factors and proteins involved in ion transport, cell proliferation and apoptosis. 
Research is done on rats.

How the pathway is wired (the order is not curated; it follows the arrows of the diagram):
1. PTH binds FFAR3
2. FFAR3 stimulates AMP
3. FFAR3 stimulates PIP2
4. AMP => cAMP
5. cAMP -> degradation
6. cAMP stimulates PRKACA
7. PRKACA stimulates G3BP1
8. PRKACA stimulates Ca²⁺ [endoplasmic reticulum]
9. G3BP1 stimulates RAF1
10. G3BP1 stimulates BRAF
11. RAF1 stimulates MEK
12. MEK stimulates MAPK3
13. MAPK3 -> Cell proliferatie [nucleus]
14. BRAF stimulates MEK
15. Ca²⁺ [endoplasmic reticulum] is linked to Ca²⁺
16. Ca²⁺ binds Calmodulin:Ca²⁺ complex
17. Ca²⁺ stimulates RGN [nucleus]
18. Ca²⁺ -> Ca²⁺ [mitochondria]
19. Calmodulin:Ca²⁺ complex stimulates PRKACA
20. Calmodulin:Ca²⁺ complex stimulates PRKCQ
21. Calmodulin:Ca²⁺ complex stimulates PDE1B
22. Calmodulin:Ca²⁺ complex -| MAP2K1
23. Calmodulin:Ca²⁺ complex stimulates MAPK10
24. Calmodulin:Ca²⁺ complex stimulates Ca²⁺ [endoplasmic reticulum]
25. Calmodulin:Ca²⁺ complex binds NOS1
26. Calmodulin:Ca²⁺ complex stimulates SEC16B [nucleus]
27. Calmodulin:Ca²⁺ complex stimulates NF1 [nucleus]
28. PRKCQ stimulates RGN; RGN stimulates PRKCQ
29. PRKCQ stimulates RGN [nucleus]
30. RGN binds ATP2B3
31. RGN -| PI3K3CA (PIK3CA)
32. RGN stimulates AKT1
33. RGN stimulates TNFSF11
34. RGN -| PRKCQ
35. RGN stimulates SMAD2
36. RGN -| PDE1B
37. RGN stimulates SENP8
38. RGN stimulates MCU
39. RGN -| Calmodulin:Ca²⁺ complex
40. RGN is linked to RGN [nucleus]
41. RGN -| NOS1
42. RGN stimulates MCU [mitochondria]
43. RGN stimulates Ca²⁺ [mitochondria]
44. RGN -> Mineral ion transport protein gene expression Cell proliferation proteins Apoptosis proteins (e.g. p53) [nucleus]
45. RGN -| CASP3
46. PI3K3CA (PIK3CA) stimulates AKT1
47. AKT1 stimulates MTOR
48. MTOR -> Renal cell homeostasis; Autophagy
49. MTOR -> Protein synthesis [nucleus]
50. TNFSF11 stimulates RELA
51. TNFSF11 -| RGN [nucleus]
52. RELA -> IL-8 expression
53. RGN [nucleus] -| DNA fragmentation [nucleus]
54. RGN [nucleus] -| PSP [nucleus]
55. RGN [nucleus] -| PTP [nucleus]
56. RGN [nucleus] -| PPP3R1 [nucleus]
57. PSP [nucleus] -> PRKACA
58. PSP [nucleus] -> PRKCQ
59. PTP [nucleus] -> Cell growth/ differentation [nucleus]
60. PPP3R1 [nucleus] is linked to PPP3R1
61. PPP3R1 binds Ca²⁺
62. PDE1B -> cAMP
63. SENP8 -> Ubiquitination
64. Ca²⁺ [mitochondria] -> Ca²⁺
65. CASP3 -> Apoptosis
66. MAP2K1 stimulates RAF1
67. MAP2K1 => MAPK1
68. MAPK1 stimulates MAPK10
69. MAPK10 -| Bcl-2
70. SEC16B [nucleus] drives transcription or translation of RGN [nucleus]
71. NF1 [nucleus] drives transcription or translation of RGN [nucleus]
72. PIP2 stimulates DAG
73. PIP2 stimulates IP3
74. DAG stimulates PRKCQ
75. IP3 -| ATP2B3
76. IP3 -| MCU
77. IP3 stimulates Ca²⁺ [endoplasmic reticulum]
78. Ligand binds ROS1
79. ROS1 stimulates PI3K3CA (PIK3CA)
80. ROS1 stimulates G3BP1
81. CALCA binds FFAR3
82. Aldosterone binds NR3C2
83. NR3C2 is linked to Aldosterone
84. TNFA binds TNFRSF1A
85. TNFRSF1A stimulates TNFSF11
86. TNFRSF1A stimulates ACTA2
87. TNFRSF1A stimulates CASP8
88. ACTA2 -> Renal fibrosis
89. CASP8 stimulates Cytochrome C (inhibited by Bcl-2)
90. Cytochrome C binds APAF1
91. APAF1 stimulates CASP9
92. CASP9 stimulates CASP3
93. 3Na+ -> 3Na+
94. TGFB1 binds TGFBR1
95. TGFBR1 stimulates SMAD4
96. TGFBR1 stimulates SMAD2
97. SMAD4 stimulates ACTA2
98. SMAD4 -| RGN [nucleus]
99. Ca²⁺ -> Ca²⁺
100. Aldosterone:Cytoplasmic mineralocorticoid receptor (Nr3c2) complex stimulates RGN [nucleus]
101. Aldosterone:Cytoplasmic mineralocorticoid receptor (Nr3c2) complex -> Mineral ion transport protein gene expression Cell proliferation proteins Apoptosis proteins (e.g. p53) [nucleus]
102. MAP3K5 -> MAP2K1
103. PMA stimulates PRKCQ
104. Diacylglycerol stimulates PRKCQ
105. Trifluoperazine -| Calmodulin:Ca²⁺ complex
106. Calmodulin stimulates MCU
107. Calmodulin modifies Calmodulin:Ca²⁺ complex
108. L-arginine => NO (catalysed by NOS1)
109. NO -> Nitric oxide signaling
110. (Lanthanum chloride, Ruthenium red) -| MCU [mitochondria]
111. Bcl-2 [mitochondria] stimulates Bcl-2 [nucleus]
112. ROS [mitochondria] stimulates ROS
113. ROS stimulates MAPK10
114. Cytochrome C [mitochondria] stimulates Cytochrome C
115. RGN -| ACTA2
116. RGN stimulates Bcl-2
117. RGN -| APAF1
118. BAX stimulates BAK1 [mitochondria]
119. BAK1 [mitochondria] stimulates Cytochrome C
120. Ca²⁺ -> Basolateral

Also drawn, without a connecting line: SLC8A1; MCU [mitochondria]; TRPV5

Members (44): BAX, PTH, PIK3CA, TNFSF11, TRPV5, CASP8, PPP3R1, CASP9, RELA, Tnf, SMAD2, SMAD4, TGFBR1, SENP8, MAPK1, MTOR, RGN, Slc8a1, TGFB1, CASP3, PRKCQ, FFAR3, AKT1, TNFRSF1A, Nf1, Nr3c2, NOS1, MAP3K5, BAK1, G3BP1, ACTA2, CALCA, PDE1B, SEC16B, Mapk10, Map2k1, Mapk3, MCU, APAF1, Prkaca, Atp2b3, BRAF, RAF1, Ros1

Compounds: PMA, ROS, Trifluoperazine, IP3, MEK, PSP, cAMP, DAG, AMP, Nitric oxide signaling, PTP, PIP2, NO, Aldosterone, Bcl-2, Calmodulin, Lanthanum chloride, L-arginine, Cytochrome C, Ruthenium red, 3Na+, Diacylglycerol, Ca²⁺

Diagram labels: Legend; Leads to/ stimulates; Kidney cell; Inhibition; Stimulation; Binding; Conversion; Receptor; Degradation; Microsome; Apical (lumen)
Literature for components:
- PPP3R1: PMID 19536897
References:
- Fantus D et al. (2016) Roles of mTOR complexes in the kidney: implications for renal disease and transplantation. Nat Rev Nephrol. PMID 27477490
- Yamaguchi M (2015) The potential role of regucalcin in kidney cell regulation: Involvement in renal failure (Review). Int J Mol Med. PMID 26398287
- Li J et al. (2009) Calcineurin regulatory subunit B is a unique calcium sensor that regulates calcineurin in both calcium-dependent and calcium-independent manner. Proteins. PMID 19536897